RPC10 (SGD:S000001185)
GO-CAM causal activity model. Organism: Saccharomyces cerevisiae S288C.

Annotated activities:
- RPC10 acts in transcription by RNA polymerase III [PMID 10531351]
- RPC10 acts in transcription by RNA polymerase I [PMID 10531351]
- RPC10 acts in tRNA transcription by RNA polymerase III [PMID 3905793]
- RPC10 acts in transcription by RNA polymerase II [PMID 10531351]
- RPC10 has zinc ion binding [PMID 30358795]
Other statements:
- RPC10 (contributes to DNA-directed RNA polymerase activity) [PMID 3905793]
- RPC10 (contributes to DNA-directed RNA polymerase activity) [PMID 8288647]
- RPC10 (contributes to DNA-directed RNA polymerase activity) [PMID 9837969]
- RPC10 (contributes to RNA-directed RNA polymerase activity) [PMID 18004386]
- RPC10 (located in cytoplasm) [PMID 22842922]
- RPC10 (located in nucleolus) [PMID 22842922]
- RPC10 (located in nucleus) [PMID 22842922]
- RPC10 (part of RNA polymerase I complex) [PMID 1748681]
- RPC10 (part of RNA polymerase II, core complex) [PMID 1331084]
- RPC10 (part of RNA polymerase III complex) [PMID 10611227]